Hoxa9 (homeobox A9)
Mus musculus, TRRUST v2

Content: regulatory links found by sentence-based text mining and checked by hand

Activated targets (4):
- Erg (ETS transcription factor): PMID 22072553
- Lmo2 (LIM domain only 2): PMID 22072553
- Myb (Myb proto-oncogene, transcription factor): PMID 22072553
- Sox4 (SRY (sex determining region Y)-box 4): PMID 22072553

Repressed targets (1):
- Spp1 (secreted phosphoprotein 1): PMID 11042172

Targets, direction not stated (1):
- Flt3 (FMS-like tyrosine kinase 3): PMID 16648484, 23772038
